MNXR207071: reaction in the MetaNetX namespace

Reaction: trans-vaccenic acid (MNXM1372018) [side 1] = trans-vaccenic acid (MNXM1372018) [side 2]
Mass and charge balanced. Transport between compartments.

The same reaction in each source database:
- VMH VACCt: trans-vaccenate [extracellular] => trans-vaccenate [cytosol]
- VMH VACCtl: trans-vaccenate [lysosome] => trans-vaccenate [cytosol]
